dUDP (cpd00978) in ModelSEED biochemistry

formula C9H11N2O11P2, charge -3, mass 386.0; SMILES O=c1ccn([C@H]2C[C@H](O)[C@@H](COP(=O)([O-])OP(=O)([O-])[O-])O2)c(=O)[nH]1; InChIKey QHWZTVCCBMIIKE-SHYZEUOFSA-K

Synonyms: 2'-Deoxyuridine 5'-diphosphate; 2'-deoxy-5'-O-[(phosphonatooxy)phosphinato]uridine; 2'-deoxyuridine 5'-diphosphate trianion; 2'-deoxyuridine 5'-diphosphate(3-); 2'-deoxyuridine-5'-diphosphate; dUDP trianion; deoxyuridine-diphosphate

KEGG C01346; MetaCyc DUDP; ChEBI 60471; BiGG dudp

Formed in:
- ATP + dUMP <=> ADP + dUDP (rxn01517, EC 2.7.4.4, 2.7.4.9)
- H2O + dUTP => Phosphate + H+ + dUDP (rxn01677, EC 3.6.1.15, 3.6.1.39)
- Uridine + dUTP <=> H+ + UMP + dUDP (rxn01679, EC 2.7.1.48)
- dUTP + Cytidine <=> CMP + H+ + dUDP (rxn01706, EC 2.7.1.48)
- UDP + glutaredoxin (reduced) <=> H2O + dUDP + glutaredoxin (oxidized) (rxn09234)
- UDP + thioredoxin-dithiol <=> H2O + dUDP + trdox (rxn13081)
- UDP + Reduced-NrdH-Proteins <=> H2O + dUDP + Oxidized-NrdH-Proteins (rxn26470, EC 1.17.4.-)
- dUDP [outside] <=> dUDP [inside] (rxn29332)
- H+ [outside] + dUDP [outside] <=> H+ [inside] + dUDP [inside] (rxn29864)
- dUTP + Deoxycytidine <=> H+ + dCMP + dUDP (rxn36685, EC 2.7.1.74)
- dUTP + phytolmonophosphate <=> dUDP + Phytyl diphosphate (rxn37298, EC 2.7.4.-)
Consumed in:
- ATP + dUDP <=> ADP + dUTP (rxn01678, EC 2.7.4.6)
- H2O + dUDP + trdox <=> UDP + trdrd (rxn06075, EC 1.17.4.1)
- H2O + dUDP + Ox-Thioredoxin <=> UDP + Red-Thioredoxin (rxn27415, EC 1.17.4.1)
- H2O + dUDP => Phosphate + H+ + dUMP (rxn36935, EC 3.6.1.6)